TKFC (Homo sapiens): relations recorded in Comparative Toxicogenomics Database
This database curates links between chemicals and genes. Its gene-to-gene pairs are inferred by rule, often only because both genes are linked to the same chemical, so the cited papers may not show a direct effect.

TKFC has its expression controlled by FGF2 [PMID 37664457]; NOG [PMID 27188386]; TGFB1 [PMID 30165855].
TKFC is affected by 17beta-estradiol [PMID 30165855]; 2,2',4,4'-Tetrabromodiphenyl ether [PMID 31675489]; 2,3,7,8-tetrachlorodibenzodioxine [PMID 30096437]; 2,4-dibromophenyl 2,4,6-tribromophenyl ether [PMID 31675489]; Arsenic [PMID 32525701]; Enterolactone [PMID 19167446]; Rosiglitazone [PMID 25572481]; acrylamide [PMID 32763439]; bisphenol A [PMID 25047013, 25181051, 29275510, 30816183, 30903817, 31675489 and 1 more]; bisphenol F [PMID 34186270]; cisplatin [PMID 27392435]; cobalt dichloride [PMID 19376846]; copper(II) sulfate [PMID 19549813]; coumestrol [PMID 19167446]; cyclosporin A [PMID 20106945, 25562108]; decabromodiphenyl ether [PMID 31675489]; dorsomorphin [PMID 27188386]; doxorubicin [PMID 29803840]; glycidyl methacrylate [PMID 36641056]; iron dichloride [PMID 35984750]; ivermectin [PMID 32959892]; methylmercury chloride [PMID 28001369]; p-chloromercuribenzoic acid [PMID 26272509, 27188386]; paracetamol [PMID 22230336, 33387578]; phenylmercury acetate [PMID 27188386].
TKFC is affected by potassium dichromate [PMID 23718831]; quercetin [PMID 21632981]; silicon dioxide [PMID 25351596]; sodium arsenite [PMID 29301061]; tert-butyl hydroperoxide [PMID 15336504]; testosterone [PMID 33359661]; troglitazone [PMID 25572481]; urethane [PMID 28818685]; valproic acid [PMID 23179753, 26272509, 27188386].